Folate biosynthesis in Synechocystis sp. PCC 6803
Subsystem of iSynCJ816, a genome-scale metabolic model of Synechocystis sp. PCC 6803. It holds 2 reactions and 2 genes.
The model file names no subsystems; reactions are grouped by the subsystem or pathway that their identifiers have in BiGG, VMH, KEGG or MetaCyc, so a group may be only a fragment of its pathway.

1. Dihydroneopterin aldolase
   Dihydroneopterin => 2 Amino 4 hydroxy 6 hydroxymethyl 7 8 dihydropteridine C7H9N5O2 + Glycolaldehyde  (cytosol)
   Genes: folB
   MetaNetX MNXR138235

2. Dihydropteroate synthase
   2 Amino 4 hydroxy 6 hydroxymethyl 7 8 dihydropteridine C7H9N5O2 + 4-Aminobenzoate => Dihydropteroate + H2O  (cytosol)
   Genes: folP
   MetaNetX MNXR142732